Reaction: O2 + 3-Hydroxyanthranilate <-> 2-Amino-3-carboxymuconate semialdehyde (SABIO-RK)

Cupriavidus metallidurans: 3-hydroxyanthranilate 3,4-dioxygenase (EC 1.13.11.6), nbaC (Q1LCS4). Source: NAD biosynthesis: identification of the tryptophan to quinolinate pathway in bacteria (PMID 14700627).
  - O2 + 3-Hydroxyanthranilate => 2-Amino-3-carboxymuconate semialdehyde; cofactor Fe2+; rate law Substrate inhibition; recombinant; pH 7.2; kcat 8.65 s^-1, Ki(3-Hydroxyanthranilate) 0.00135 M, kcat/Km(3-Hydroxyanthranilate) 7100 M^-1 s^-1, Km(3-Hydroxyanthranilate) 0.00122 ± 7e-05 M, concentration(3-Hydroxyanthranilate) 5e-05 to 0.006 M
Cupriavidus metallidurans: 3-hydroxyanthranilate 3,4-dioxygenase (EC 1.13.11.6), nbaC (Q1LCS4). Source: Structural studies on 3-hydroxyanthranilate-3,4-dioxygenase: the catalytic mechanism of a complex oxidation involved in NAD biosynthesis (PMID 15909978).
  - 3-Hydroxyanthranilate + O2 => 2-Amino-3-carboxymuconate semialdehyde; rate law Michaelis-Menten; recombinant; pH 7.2; Km(3-Hydroxyanthranilate) 2.24e-05 ± 2.7e-06 M, kcat 25 s^-1, kcat/Km(3-Hydroxyanthranilate) 1.116e+06 M^-1 s^-1, concentration(unknown compound) 0.0008 to 0.0012 mg/ml, concentration(3-Hydroxyanthranilate) 5e-06 to 0.0001 M
  - 3-Hydroxyanthranilate + O2 => 2-Amino-3-carboxymuconate semialdehyde
  - O2 + 3-Hydroxyanthranilate => 2-Amino-3-carboxymuconate semialdehyde